MNXR185322: glutathione transferase

Reaction: glutathione + 2,3,6-trichlorohydroquinone = chloride + 2,6-dichloro-3-(glutathion-S-yl)-hydroquinone
Mass and charge balanced.
EC numbers: 2.5.1.18 (glutathione transferase)

The same reaction in each source database:
- MetaCyc RXN-18407: 2,3,6-trichlorohydroquinone + glutathione => 2,6-dichloro-3-(glutathion-S-yl)-hydroquinone + chloride
- ModelSEED rxn43710: GSH + 2,3,6-Trichlorohydroquinone = Cl- + 2,6-dichloro-3-(glutathion-S-yl)-hydroquinone
